A drug

[Properties]
  Formula: C98H138N24O33
  Exact mass: 2178.9858
  Mol weight: 2180.28
  Type: Peptide
  Sequence: FPRPGGGGNG DFEEIPEEYL

[Efficacy]
  Anticoagulant, Thrombin inhibitor

[Targets]
  F2a

[Pathways of the targets]
  Complement and coagulation cascades (hsa04610)
  Platelet activation (hsa04611)

[Class]
  Blood modifier agent
  DG01950  Antithrombotic agent
  DG01511  Thrombin inhibitor

Name of this drug: Bivalirudin (USAN/INN)
KEGG drug D03136

[Classification]
  Anatomical Therapeutic Chemical (ATC) classification > B BLOOD AND BLOOD FORMING ORGANS > B01 ANTITHROMBOTIC AGENTS > B01A ANTITHROMBOTIC AGENTS > B01AE Direct thrombin inhibitors > B01AE06 Bivalirudin
  Drug groups > Blood modifier agent > DG01950  Antithrombotic agent > DG01511  Thrombin inhibitor > DG02963  Bivalirudin
  Target-based classification of drugs > Peptidases and inhibitors > Serine peptidases > Chymotrypsin family > F2a
  New drug approvals in the USA [br08319.html] > New molecular entities and new therapeutic biological products
  New drug approvals in Europe [br08329.html] > European public assessment reports (EPAR) authorised medicine
  New drug approvals in the USA, Europe and Japan [br08328.html] > Approval dates by FDA, EMA and PMDA

[Comment]
  Peptide
  Hirudin derivative
  ATC code: B01AE06
  Chemical structure group: DG02963
  Product (DG02963): D11280<US>

[Cross-references]
  CAS: 128270-60-0
  PubChem: 17397290
